genistein conjugates interconversion

Source: MetaCyc pathway diagram

Processes:
1. UDP-α-D-glucose + genistein => genistin + UDP
   catalysed by: isoflavone-7-O-glucosyltransferase
2. malonyl-CoA + genistin => malonylgenistin + coenzyme A
   catalysed by: isoflavone-7-O-glucoside-6''-O-malonyltransferase
3. H2O + malonylgenistin => H+ + malonate + genistin
   catalysed by: isoflavone-7-O-glucoside-6''-O-malonate malonylesterase (needs or is activated by (S)-malate, citrate, succinate, D-threo-isocitrate) (inhibited by Hg2+, p-hydroxymercuribenzoate)
4. H2O + genistin => D-glucopyranose + genistein + H+
   catalysed by: isoflavone-7-O-glucoside β-glucosidase (inhibited by Hg2+)

Identifier: PWY-2345
